Costimulation by the CD28 family
Signed pathway graph from Reactome. Organism: Homo sapiens.
Genes (5): BTLA, GRB2, ICOS, ICOSLG, TNFRSF14

- ICOS:ICOSL is a complex of UniProt:Q9Y6W8-1 ICOS subunit 21 199 21-199, ICOSLG
- ICOS:PI3K is a complex of UniProt:Q9Y6W8-1 ICOS subunit 21 199 21-199, PI3K alpha
- SHP-1/SHP-2:pBTLA:HVEM is a complex of SHP-2/SHP-1, pBTLA-HVEM complex
- Grb2:pBTLA:HVEM is a complex of UniProt:P62993-1 GRB2, pBTLA-HVEM complex
- BTLA-HVEM complex is a complex of TNFRSF14, UniProt:Q7Z6A9 BTLA subunit 31 289 31-289